# (Gal)1 (Glc)1 (Ser)1
KEGG glycan G12482

Properties:
Mass: 324.3 (Ser)
Composition: (Gal)1 (Glc)1 (Ser)1

Cross-references:
CCSD
:
45572
45574
45576
GlyTouCan:
G31761VE
JCGGDB:
JCGG-STR025739
